Relations of Homo sapiens FAM201A in Comparative Toxicogenomics Database, through Pathway Commons

FAM201A is affected by butanal [PMID 26079696]; propofol [PMID 35238236]; trichostatin A [PMID 24935251]; valproic acid [PMID 28001369, 29154799].